MNXR194937: 15503

Reaction: hACE2 (MNXM1137287) [side 1] + SARS-CoV-2 pseudovirus (MNXM1137293) [side 1] = hACE2 (MNXM1137287) [side 2] + SARS-CoV-2 pseudovirus (MNXM1137293) [side 2]
Mass and charge balanced. Transport between compartments.
EC numbers: 3.4.17.23 (angiotensin-converting enzyme 2)

The same reaction in each source database:
- SABIO-RK 15503#1 (15503): hACE2 [inside] + SARS-CoV-2 pseudovirus [inside] <=> hACE2 [outside] + SARS-CoV-2 pseudovirus [outside]
